Reaction: hydrogencarbonate [side 1] + 2,4-dinitrophenyl-S-glutathione [side 1] + histamine [side 2] = hydrogencarbonate [side 2] + 2,4-dinitrophenyl-S-glutathione [side 2] + histamine [side 1]
Mass and charge balanced. Transport between compartments.
Compounds:
- hydrogencarbonate (MNXM1094693; chebi:17544), CHO3, charge -1, SMILES [H]OC(=O)[O-]
- 2,4-dinitrophenyl-S-glutathione (MNXM1101886; chebi:133977), C16H18N5O10S, charge -1, SMILES [NH3+][C@@H](CCC(=O)N[C@@H](CSC1=C([N+](=O)[O-])C=C([N+](=O)[O-])C=C1)C(=O)NCC(=O)[O-])C(=O)[O-]
- histamine (MNXM635; chebi:58432), C5H10N3, charge 1, SMILES [NH3+]CCC1=CNC=N1

The same reaction in each source database:
- BiGG: Bicarbonate [cytosol] + Histamine extracellular [extracellular] + S-glutathionyl-2-4-dinitrobenzene [cytosol] = Bicarbonate [extracellular] + Histamine extracellular [cytosol] + S-glutathionyl-2-4-dinitrobenzene [extracellular]
- VMH: Bicarbonate [extracellular] + Histamine [cytosol] + 1-(S-Glutathionyl)-2,4-Dinitrobenzene [extracellular] => Bicarbonate [cytosol] + Histamine [extracellular] + 1-(S-Glutathionyl)-2,4-Dinitrobenzene [cytosol]

Names: Resistance-Nodulation-Cell Division (RND)
EC numbers: 2.A.60.1.14
Source identifiers: BiGG r2483, VMH r2483
MetaNetX MNXR106298
